MNXR166626: reaction in the MetaNetX namespace

Reaction: octanoyl-[ACP] (MNXM1091247) + H2O (WATER) = holo-[ACP] (MNXM1091285) + octanoate (MNXM750)
Not balanced or not checked.
Compounds:
- octanoyl-[ACP] (MNXM1091247; rheaG:9636)
- H2O (WATER; mnx:WATER), H2O, charge 0, SMILES [H]O[H]
- holo-[ACP] (MNXM1091285; rheaG:9685)
- octanoate (MNXM750; chebi:25646), C8H15O2, charge -1, SMILES CCCCCCCC(=O)[O-]

The same reaction in each source database:
- Rhea 30131: octanoyl-[ACP] + H2O = octanoate + holo-[ACP] + H(+)
